A KEGG ortholog group

Name of this ortholog: bouquet formation protein 4
KEGG ortholog K29261
Symbol: BQT4
